Organisms with evidence: Methanocaldococcus jannaschii, Escherichia coli str. K-12 substr. MG1655, Marinomonas mediterranea MMB-1, Hormoscilla spongeliae SP12, Synechocystis sp. PCC 6803, Mycobacterium tuberculosis variant bovis, Pseudoalteromonas luteoviolacea 2ta16, Mycobacterium tuberculosis H37Rv
Source: MetaCyc
The source copy stores no step order; order and directions below are inferred from shared metabolites.

Reactions in order:
1. chorismate => 4-hydroxybenzoate + pyruvate (EC 4.1.3.40)
   enzyme: chorismate lyase [Methanocaldococcus jannaschii], encoded by MJ0807
   enzyme: chorismate lyase, gene not recorded
   enzyme: chorismate lyase [Escherichia coli], encoded by ubiC (b4039); inhibited by 3-(carboxymethylaminomethyl)-4-hydroxybenzoate (competitive), 4-hydroxybenzaldehyde (competitive), vanillate (competitive), 4-hydroxybenzoate (competitive); located in cytosol
   enzyme: chorismate lyase [Marinomonas mediterranea MMB-1], encoded by bmp6 (F2K0Z1)
   enzyme: chorismate lyase [Hormoscilla spongeliae SP12], encoded by bmp6 (A0A1S6M1P0)
   enzyme: chorismate lyase [Synechocystis sp. PCC 6803], encoded by sll1797 (P73322)
   enzyme: chorismate lyase [Mycobacterium bovis], encoded by Mb2973c (BQ2027_MB2973C)
   enzyme: chorismate lyase [Pseudoalteromonas luteoviolacea 2ta16], encoded by bmp6 (V4HSG8)
   enzyme: chorismate lyase [Mycobacterium tuberculosis], encoded by Rv2949c
2. 4-hydroxybenzoate + bromide + oxygen + NADPH + 2 H+ => 3-bromo-4-hydroxybenzoate + 2 H2O + NADP+
   enzyme: 4-hydroxybenzoate brominase (decarboxylating) [Pseudoalteromonas luteoviolacea 2ta16], encoded by bmp5 (PL2TA16_01239)
   enzyme: 4-hydroxybenzoate brominase (decarboxylating) [Hormoscilla spongeliae SP12], encoded by bmp5 (A0A1S6M1M2)
   enzyme: 4-hydroxybenzoate brominase (decarboxylating) [Marinomonas mediterranea MMB-1], encoded by bmp5 (Marme_4093)
3. 3-bromo-4-hydroxybenzoate + bromide + oxygen + NADPH + 3 H+ => 2,4-dibromophenol + CO2 + 2 H2O + NADP+
   enzyme: 4-hydroxybenzoate brominase (decarboxylating) [Pseudoalteromonas luteoviolacea 2ta16], encoded by bmp5 (PL2TA16_01239)
   enzyme: 4-hydroxybenzoate brominase (decarboxylating) [Hormoscilla spongeliae SP12], encoded by bmp5 (A0A1S6M1M2)
   enzyme: 4-hydroxybenzoate brominase (decarboxylating) [Marinomonas mediterranea MMB-1], encoded by bmp5 (Marme_4093)
4. 2,4-dibromophenol + bromide + oxygen + NADPH + H+ => 2,4,6-tribromophenol + 2 H2O + NADP+ (EC 1.14.19.55)
   enzyme: 2,4-dibromophenol 6-brominase [Pseudoalteromonas luteoviolacea 2ta16], encoded by bmp5 (PL2TA16_01239); cofactors: FAD

Genes (7): MJ0807, ubiC, bmp6, sll1797, Mb2973c, Rv2949c, bmp5

Pathway name: polybrominated phenols biosynthesis

Identifier: PWY-7929
Pathway class: Halogenated Aromatic Compound Biosynthesis
Part of: superpathway of polybrominated aromatic compound biosynthesis
Expected taxonomic range: Bacteria
